Possible Homo sapiens genes, matched automatically to the figure's text: PTS

Caption: Polyhydroxyalkanoate production in engineered E. coli. Engineered metabolic pathways for production of polyhydroxyalkanoate in recombinant E. coli. Genes involved in metabolic engineering and polyhydroxyalkanoate production pathway are shown. Pflb, pyruvate formate lyase; LdhA, d-lactate dehydrogenase; AdhE, acetaldehyde-alcohol dehydrogenase; Fnr, transcriptional regulator for expressing anaerobic metabolism; PntAB, transhydrogenase; BktB, β-ketothiolase; PhaB, acetoacetyl-CoA reductase; PhaC, polyhydroxyalkanoate synthase.
Paper: Construction of Efficient Platform Escherichia coli Strains for Polyhydroxyalkanoate Production by Engineering Branched Pathway. Hye-Rim Jung, et al. Polymers (Basel). 2019 Mar;11(3):509. PMC6473851, F1
Pathway figure: Polyhydroxyalkanoate production in engineered E
